Compound: (R)-4-Hydroxymandelate
KEGG compound C05343

Properties:
* Formula: C8H8O4
* Exact mass: 168.0423
* Mol weight: 168.15

Reactions:
* (S)-4-Hydroxymandelate <=> (R)-4-Hydroxymandelate (R04161, EC 5.1.2.2)

Pathways:
* Microbial metabolism in diverse environments (map01120)

Comment:
* 4-Hydroxymandelate

Cross-references:
* PubChem: 7721
* ChEBI: 27996 32803
* J-GLOBAL: J74.175B
